Pathway figure: The regulation and function of MYC in the androgen signaling pathway in molecular apocrine breast cancers
Paper: Amplitude modulation of androgen signaling by c-MYC. Min Ni, et al. Genes Dev. 2013 Apr 1;27(7):734-748. PMC3639415, F8
Automatic matches of the figure's words to Homo sapiens gene names (unchecked): MYC, AR, FOXA1, TCF7L2, MAX

Caption: A model of the regulation and function of MYC in the androgen signaling pathway in molecular apocrine breast cancers.
